SynGO synapse annotation of Ap1g2
Organism: Mus musculus
Type: Gene Ontology causal activity model
Rationale: Figure 2: control for specificity of the novel AP1-γ2 (AP1G2) antiserum. Figure 4: knockout of AP1-σ1B (AP1S2) results in increased AP1-γ2 (AP1G2) in synaptosomal and synaptic Clathrin Coated Vesicle (CCV) biochemical fractions. "We found γ2 to be present in CCV isolated from σ1B-/- as well as wt synapses, in line with the formation of AP-1/γ2 complexes." Because it is unclear whether these synaptic CCVs are pre- or post-synaptic (or a mix of both), we generalize the annotation to "synapse".. Experimental description: "The σ1B mouse ,knock-out' model has been described in Glyvuk et al., 2010" "Synaptosomes were lysed by 20 passages through a ball homogeniser (Isobiotec, Heidelberg, Ger) with a clearance of 12 μm. This extract was layered over 0-30% OptiPrep gradients, centrifuged at 65000g for 5 h and six fractions were collected. Protein concentration was determined according to the Bradford assay (BioRad, Munich, Ger). Synaptic CCV were isolated with a 20-50% sucrose gradient, centrifuged at 145,000 g over 1.5 h as described (Blondeau et al., 2004)."
Gene products: Ap1g2

Annotated activities:
1. activity of Ap1g2 [cell fractionation, immunodetection assay, qualitative western immunoblotting: PMID 28372831]
   occurs in: synapse [PMID 28372831]